Caption: Schematic model illustrating 20, 12(S)-, and 15-HETE as mediators of MAPK and cPLA2 activation in response to NE, Ang II, and EGF. In this model, activation of receptors with NE, Ang II, or EGF leads to an influx of Ca2+ ions that bind to CaM and activate CaMKII. CaMKII activates cPLA2 and releases AA. CYP450 and, to a lesser, extent lipoxygenase metabolites of AA activate MAPK by the Ras/Raf/MEK pathway by a positive feedback mechanism. Activation of MAPK amplifies cPLA2 activity and further releases AA. R, receptor; RTK, receptor tyrosine kinase; G, G protein.
Paper: 20-Hydroxyeicosatetraenoic acid mediates calcium/calmodulin-dependent protein kinase II-induced mitogen-activated protein kinase activation in vascular smooth muscle cells. M. M. Muthalif, et al. Proc Natl Acad Sci U S A. 1998 Oct 13;95(21):12701-12706. PMC22894, F6
Pathway figure: Schematic model illustrating 20, 12(S)-, and 15-HETE as mediators of MAPK and cPLA2 activation in response to NE, Ang II, and EGF
